Organism: Rhodospirillum centenum (strain ATCC 51521 / SW)

Member: Cyclic pyranopterin monophosphate synthase, gene moaC (RC1_0102), UniProt B6IQ15, EC 4.6.1.17
  (8S)-3',8-cyclo-7,8-dihydroguanosine 5'-triphosphate = cyclic pyranopterin phosphate + diphosphate [RHEA:49580]
  Function: Catalyzes the conversion of (8S)-3',8-cyclo-7,8-dihydroguanosine 5'-triphosphate to cyclic pyranopterin monophosphate (cPMP).
  Evidence for the pathway: by sequence model

Pathway: molybdopterin biosynthesis (cofactor biosynthesis) in Rhodospirillum centenum (strain ATCC 51521 / SW).
